Chang2011_MetabolicNetworkReconstruction_ChlamydomonasReinhardtii (BioModels MODEL1106200000): Histidine metabolism
Organism: Chlamydomonas reinhardtii
25 reactions and 12 genes.

1. 1-(5-phospho-D-ribosyl)-ATP:diphosphate phospho-alpha-D-ribosyl-transferase (ADPART)
   ATP + 5-Phospho-alpha-D-ribose 1-diphosphate => Diphosphate + 1-(5-Phosphoribosyl)-ATP  (cytosol)
   Genes: CRv4_Au5.s9.g15686.t2

2. phosphoribosyl-ATP diphosphatase, cytosol (PRADP)
   H2O + 1-(5-Phosphoribosyl)-ATP => H+ + Diphosphate + 1-(5-Phosphoribosyl)-AMP  (cytosol)
   Genes: CRv4_Au5.s13.g4599.t1

3. phosphoribosyl-AMP cyclohydrolase, cytosol (PRACH)
   H2O + 1-(5-Phosphoribosyl)-AMP => 1-(5-Phosphoribosyl)-5-[(5-phosphoribosylamino)methylideneamino]imidazole-4-carboxamide  (cytosol)
   Genes: CRv4_Au5.s13.g4599.t1

4. 1-(5-phosphoribosyl)-5-[(5-phosphoribosylamino)methylideneamino]imidazole-4-carboxamide isomerase, cytosol (PRICI)
   1-(5-Phosphoribosyl)-5-[(5-phosphoribosylamino)methylideneamino]imidazole-4-carboxamide => 5-[(5-phospho-1-deoxyribulos-1-ylamino)methylideneamino]-1-(5-phosphoribosyl)imidazole-4-carboxamide  (cytosol)
   Genes: CRv4_Au5.s11.g2709.t1 or CRv4_Au5.s12.g2979.t1

5. imizadole glycerol phosphate synthase, cytosol (IMGPS)
   L-Glutamine + 5-[(5-phospho-1-deoxyribulos-1-ylamino)methylideneamino]-1-(5-phosphoribosyl)imidazole-4-carboxamide => 5-Amino-1-(5-Phospho-D-ribosyl)imidazole-4-carboxamide + D-erythro-1-(Imidazol-4-yl)glycerol 3-phosphate + L-Glutamate + H+  (cytosol)
   Genes: CRv4_Au5.s11.g2709.t1

6. imidazoleglycerol-phosphate dehydratase, cytosol (IGPD)
   D-erythro-1-(Imidazol-4-yl)glycerol 3-phosphate => H2O + 3-(Imidazol-4-yl)-2-oxopropyl phosphate  (cytosol)
   Genes: CRv4_Au5.s2.g8877.t1

7. 5-Amino-2-oxopentanoate:2-oxoglutarate aminotransferase, cytosol (AOOA)
   2-Oxoglutarate + L-Histidinol phosphate <=> L-Glutamate + 3-(Imidazol-4-yl)-2-oxopropyl phosphate  (cytosol)
   Genes: CRv4_Au5.s1.g2264.t1

8. 5-Amino-2-oxopentanoate:2-oxoglutarate aminotransferase, chloroplast (AOOAh), EC 2.6.1.9
   2-Oxoglutarate + L-Histidinol phosphate <=> L-Glutamate + 3-(Imidazol-4-yl)-2-oxopropyl phosphate  (chloroplast)
   Genes: CRv4_Au5.s1.g2264.t1

9. histidinol-phosphatase, cytosol (HP), EC 3.1.3.15
   H+ + H2O + L-Histidinol phosphate => L-Histidinol + Phosphate  (cytosol)

10. histidinol dehydrogenase, cytosol (HDH), EC 1.1.1.23
   H2O + L-Histidinol + 2 NAD+ => 4 H+ + L-Histidine + 2 NADH  (cytosol)
   Genes: CRv4_Au5.s2.g8352.t1

11. histidine decarboxylase (HDC), EC 4.1.1.22, 4.1.1.28
   2 H+ + L-Histidine => CO2 + Histamine  (cytosol)
   Genes: CRv4_Au5.s1.g1730.t1

12. amine oxidase (AO), EC 1.4.3.22, 1.4.3.6
   H2O + Histamine + O2 => H+ + Hydrogen peroxide + Imidazole-4-acetaldehyde + Ammonium  (cytosol)
   Genes: CRv4_Au5.s13.g4519.t1

13. aldehyde dehydrogenase (NAD+), Imidazole-4-acetate forming (ALDH(im4ac))
   H2O + Imidazole-4-acetaldehyde + NAD+ => 2 H+ + Imidazole-4-acetate + NADH  (cytosol)
   Genes: CRv4_Au5.s12.g3076.t1

14. histidine---tRNA ligase (HISTL)
   ATP + L-Histidine + tRNA(His) => AMP + L-Histidyl-tRNA(His) + Diphosphate  (cytosol)
   Genes: CRv4_Au5.s2.g9075.t1

15. histidase (HISD)
   L-Histidine => Ammonium + Urocanate  (cytosol)
   Genes: CRv4_Au5.s2.g9642.t1

16. urocanase (URCN), EC 4.2.1.49
   H2O + Urocanate => 4-Imidazolone-5-propanoate + H+  (cytosol)

17. 4-oxoglutaramate generation (non-enzymatic) (OGMG)
   4-Imidazolone-5-propanoate + H+ + 3 H2O + 2 NAD+ => 4-oxoglutaramate + Formate + 2 NADH + Ammonium  (cytosol)

18. Hydrolysis (non-enzymatic) (HYNE)
   4-oxoglutaramate + H2O => 2-Oxoglutarate + Ammonium  (cytosol)

19. histidinol-phosphatase, chloroplast (HPh), EC 3.1.3.15
   H2O + L-Histidinol phosphate => L-Histidinol + Phosphate  (chloroplast)

20. histidinol dehydrogenase, chloroplast (HDHh), EC 1.1.1.23
   H2O + L-Histidinol + 2 NAD+ => 3 H+ + L-Histidine + 2 NADH  (chloroplast)
   Genes: CRv4_Au5.s2.g8352.t1

21. phosphoribosyl-ATP diphosphatase, chloroplast (PRADPh), EC 3.6.1.31
   H2O + 1-(5-Phosphoribosyl)-ATP => 4 H+ + Diphosphate + 1-(5-Phosphoribosyl)-AMP  (chloroplast)
   Genes: CRv4_Au5.s13.g4599.t1

22. phosphoribosyl-AMP cyclohydrolase, chloroplast (PRACHh), EC 3.5.4.19
   H2O + 1-(5-Phosphoribosyl)-AMP => 1-(5-Phosphoribosyl)-5-[(5-phosphoribosylamino)methylideneamino]imidazole-4-carboxamide  (chloroplast)
   Genes: CRv4_Au5.s13.g4599.t1

23. 1-(5-phosphoribosyl)-5-[(5-phosphoribosylamino)methylideneamino]imidazole-4-carboxamide isomerase, chloroplast (PRICIh), EC 5.3.1.16
   1-(5-Phosphoribosyl)-5-[(5-phosphoribosylamino)methylideneamino]imidazole-4-carboxamide => 5-[(5-phospho-1-deoxyribulos-1-ylamino)methylideneamino]-1-(5-phosphoribosyl)imidazole-4-carboxamide  (chloroplast)
   Genes: CRv4_Au5.s11.g2709.t1 or CRv4_Au5.s12.g2979.t1

24. imizadole glycerol phosphate synthase, chloroplast (IMGPSh), EC 2.4.2.-, 4.1.3.-, 4.3.2.
   L-Glutamine + 5-[(5-phospho-1-deoxyribulos-1-ylamino)methylideneamino]-1-(5-phosphoribosyl)imidazole-4-carboxamide => 5-Amino-1-(5-Phospho-D-ribosyl)imidazole-4-carboxamide + D-erythro-1-(Imidazol-4-yl)glycerol 3-phosphate + L-Glutamate + H+  (chloroplast)
   Genes: CRv4_Au5.s11.g2709.t1

25. imidazoleglycerol-phosphate dehydratase, chloroplast (IGPDh), EC 4.2.1.19
   D-erythro-1-(Imidazol-4-yl)glycerol 3-phosphate => H2O + 3-(Imidazol-4-yl)-2-oxopropyl phosphate  (chloroplast)
   Genes: CRv4_Au5.s2.g8877.t1

Genes: CRv4_Au5.s9.g15686.t2, CRv4_Au5.s12.g3076.t1, CRv4_Au5.s13.g4519.t1, CRv4_Au5.s1.g2264.t1, CRv4_Au5.s1.g1730.t1, CRv4_Au5.s2.g8352.t1, CRv4_Au5.s2.g9075.t1, CRv4_Au5.s2.g8877.t1, CRv4_Au5.s11.g2709.t1, CRv4_Au5.s13.g4599.t1, CRv4_Au5.s12.g2979.t1, CRv4_Au5.s2.g9642.t1